HNSCC tumor microenvironment
The molecular pathogenesis of head and neck cancer. Jonah D. Klein, et al. Cancer Biol Ther. ;9(1):1-7. PMC3138532, F1

HNSCC tumor microenvironment. This model depicts the potential signaling pathways for targeting in HNSCC, including ligands, receptors and signaling intermediates of the tumor cells and the contributing vascular endothelial cells and fibroblasts. Also shown are the molecular inhibitors currently in clinical investigation for the treatment of HNSCC. This model shows pathway convergence, pathway divergence and microenvironment signaling in order to demonstrate the potential of both single-targeting and multi-targeting drug approaches.

Automatic matches of the figure's words to Homo sapiens gene names (unchecked): EGF, IGF1R, EGFR, GRB2, STAT3, MTOR, SRC
